Pathway: AMP biosynthesis via de novo pathway
Organism: Ectopseudomonas mendocina (strain ymp) (Pseudomonas mendocina)

Class: Purine metabolism

Sub-pathway: AMP from IMP
Step 1 of 2: Adenylosuccinate synthetase, gene purA (Pmen_0641), UniProt A4XPZ3, EC 6.3.4.4
  IMP + L-aspartate + GTP = N(6)-(1,2-dicarboxyethyl)-AMP + GDP + phosphate + 2 H(+) [RHEA:15753]
  Cofactors: Mg(2+)
  Location: Cytoplasm
  Evidence for the pathway: by sequence model
